Reaction: Met-Ala-O- (MNXM168309) + formate (MNXM39) = N-Formyl-Met-Ala-O- (MNXM168541) + H2O (WATER)
Not balanced or not checked.

The same reaction in each source database:
- SABIO-RK: H2O + N-Formyl-Met-Ala-O- = Formate + Met-Ala-O-

Names: peptide deformylase
EC numbers: 3.5.1.88 (peptide deformylase)
Source identifiers: SABIO-RK 13375
MetaNetX MNXR131991
